RHEA:36743: tetracosenoyl-CoA + heptadecasphing-4-enine = N-tetracosenoyl-heptadecasphing-4-enine + CoA + H(+)

Left side:
- tetracosenoyl-CoA [C24:1-CoA(4−)]: CHEBI:74146; formula C45H76N7O17P3S, charge -4; SMILES *C(=O)SCCNC(=O)CCNC(=O)[C@H](O)C(C)(C)COP(=O)([O-])OP(=O)([O-])OC[C@H]1O[C@@H](n2cnc3c(N)ncnc32)[C@H](O)[C@@H]1OP(=O)([O-])[O-]
- heptadecasphing-4-enine [C17 sphingosine(1+)]: CHEBI:74166; formula C17H36NO2, charge 1; SMILES CCCCCCCCCCCC/C=C/[C@@H](O)[C@@H]([NH3+])CO
Right side:
- N-tetracosenoyl-heptadecasphing-4-enine [N-tetracosenoyl-C17-sphingosine]: CHEBI:74185; formula C41H79NO3, charge 0; SMILES *C(=O)N[C@@H](CO)[C@H](O)/C=C/CCCCCCCCCCCC
- CoA [coenzyme A(4−)]: CHEBI:57287; formula C21H32N7O16P3S, charge -4; SMILES CC(C)(COP(=O)([O-])OP(=O)([O-])OC[C@H]1O[C@@H](n2cnc3c(N)ncnc32)[C@H](O)[C@@H]1OP(=O)([O-])[O-])[C@@H](O)C(=O)NCCC(=O)NCCS
- H(+) [hydron]: CHEBI:15378; formula H, charge 1; SMILES [H+]
Reaction SMILES (left to right): *C(=O)SCCNC(=O)CCNC(=O)[C@H](O)C(C)(C)COP(=O)([O-])OP(=O)([O-])OC[C@H]1O[C@@H](N2C=NC3=C2N=CN=C3N)[C@H](O)[C@@H]1OP(=O)([O-])[O-].CCCCCCCCCCCC/C=C/[C@@H](O)[C@@H]([NH3+])CO>>*C(=O)N[C@@H](CO)[C@H](O)/C=C/CCCCCCCCCCCC.CC(C)(COP(=O)([O-])OP(=O)([O-])OC[C@H]1O[C@@H](N2C=NC3=C2N=CN=C3N)[C@H](O)[C@@H]1OP(=O)([O-])[O-])[C@@H](O)C(=O)NCCC(=O)NCCS.[H+]
Status: approved, chemically balanced.
Specific form of: heptadecasphing-4-enine + a fatty acyl-CoA = N-acyl-heptadecasphing-4-enine + CoA + H(+) (RHEA:44424)

Literature: PMID:19728861
